Organism: Bos taurus
Type: enzyme
General function: Energy production and conversion

Associated metabolites:
Hydrogen

Protein: ATP synthase subunit a (gene ATP6, UniProt B1P0A0, BMDBP00765)